Ergotamine
Homo sapiens, Comparative Toxicogenomics Database, MeSH D004878

Ergotamine results in increased activity of protein:
- CASP3 (PMID 21295106)

Interactions in context:
- Ergotamine inhibits the reaction [GSTP1 protein results in increased metabolism of 1-chloro-2,4-dinitrobenzene-glutathione conjugate] (PMID 23769903)
- Ergotamine binds to and results in increased activity of HTR2B protein (PMID 11104741)
